patellamide A precursor peptide containing azoline residues (cpd47704) in ModelSEED biochemistry

formula C39H59N10O8R4S2, charge 1; SMILES *[NH2+][C@@H](*)C(=O)N[C@H](C1=N[C@H](C(=O)N[C@H](C2=N[C@H](C(=O)N[C@H](C3=N[C@H](C(=O)N[C@H](C4=N[C@H](C(=O)N[C@@H](*)C(*)=O)CS4)C(C)C)CO3)[C@@H](C)CC)CS2)C(C)C)[C@@H](C)O1)[C@@H](C)CC

MetaCyc CPD-22791

Formed in:
- 4 ATP + patellamide A precursor peptide (PatE) <=> 4 ADP + 4 Phosphate + 4 H+ + patellamide A precursor peptide containing azoline residues (rxn58725)
Consumed in:
- H2O + patellamide A precursor peptide containing azoline residues <=> Peptides-holder + patellamide A precursor peptide lacking leader peptide (rxn57015)